MNXR197678: RXN-9007.c

Reaction: UDP (MNXM1102128) + oleanolate-3-beta-D-glucuronoside-(3,1)-galactoside-(4,1)-glucoside-28-glucoside (MNXM12517) + H(+) (MNXM1) = UDP-alpha-D-glucose (MNXM1364019) + oleanolate 3-beta-D-glucuronoside-(3,1)-galactoside-28-glucoside (MNXM1372530)
Mass and charge balanced.
Compounds:
- UDP (MNXM1102128; chebi:58223), C9H11N2O12P2, charge -3, SMILES O=C1C=CN([C@@H]2O[C@H](COP(=O)([O-])OP(=O)([O-])[O-])[C@@H](O)[C@H]2O)C(=O)N1
- oleanolate-3-beta-D-glucuronoside-(3,1)-galactoside-(4,1)-glucoside-28-glucoside (MNXM12517; metacycM:CPD-9467), C54H85O24, charge -1, SMILES CC1(C)CC[C@]2(C(=O)O[C@@H]3O[C@H](CO)[C@@H](O)[C@H](O)[C@H]3O)CC[C@]3(C)C(=CC[C@@H]4[C@@]5(C)CC[C@H](O[C@@H]6O[C@H](C(=O)[O-])[C@@H](O[C@@H]7O[C@H](CO)[C@@H](O)[C@H](O)[C@H]7O)[C@H](O[C@@H]7O[C@H](CO)[C@H](O)[C@H](O)[C@H]7O)[C@H]6O)C(C)(C)[C@@H]5CC[C@]43C)[C@@H]2C1
- H(+) (MNXM1; mnx:PROTON), H, charge 1, SMILES [H+]
- UDP-alpha-D-glucose (MNXM1364019; chebi:58885), C15H22N2O17P2, charge -2, SMILES O=C1C=CN([C@@H]2O[C@H](COP(=O)([O-])OP(=O)([O-])O[C@H]3O[C@H](CO)[C@@H](O)[C@H](O)[C@H]3O)[C@@H](O)[C@H]2O)C(=O)N1
- oleanolate 3-beta-D-glucuronoside-(3,1)-galactoside-28-glucoside (MNXM1372530; seedM:cpd25692), C48H75O19, charge -1, SMILES CC1(C)CC[C@]2(C(=O)O[C@@H]3O[C@H](CO)[C@@H](O)[C@H](O)[C@H]3O)CC[C@]3(C)C(=CC[C@@H]4[C@@]5(C)CC[C@H](O[C@@H]6O[C@H](C(=O)[O-])[C@H](O)[C@H](O[C@@H]7O[C@H](CO)[C@H](O)[C@H](O)[C@H]7O)[C@H]6O)C(C)(C)[C@@H]5CC[C@]43C)[C@@H]2C1
EC numbers: 2.4.1.-

The same reaction in each source database:
- ModelSEED rxn25297 (RXN-9007.c): oleanolate 3-beta-D-glucuronoside-(3,1)-galactoside-28-glucoside + UDP-GLUCOSE = UDP + oleanolate-3-beta-D-glucuronoside-(3,1)-galactoside-(4,1)-glucoside-28-glucoside
- ModelSEED rxn37390 (RXN-9007.c.metaexp.CPD-12575): UDP-glucose + oleanolate 3-beta-D-glucuronoside-(3,1)-galactoside-28-glucoside = UDP + oleanolate-3-beta-D-glucuronoside-(3,1)-galactoside-(4,1)-glucoside-28-glucoside
